Thiamine diphosphate biosynthesis in Acinetobacter baumannii (strain AB0057)

Class: Cofactor biosynthesis

Member: Phosphomethylpyrimidine synthase, gene thiC (AB57_0340), UniProt B7I331, EC 4.1.99.17
  5-amino-1-(5-phospho-beta-D-ribosyl)imidazole + S-adenosyl-L-methionine = 4-amino-2-methyl-5-(phosphooxymethyl)pyrimidine + CO + 5'-deoxyadenosine + formate + L-methionine + 3 H(+) [RHEA:24840]
  Cofactors: [4Fe-4S] cluster
  Evidence for the pathway: by sequence model
Member: Thiazole synthase, gene thiG (AB57_2623), UniProt B7I2M9, EC 2.8.1.10
  [ThiS sulfur-carrier protein]-C-terminal-Gly-aminoethanethioate + 2-iminoacetate + 1-deoxy-D-xylulose 5-phosphate = [ThiS sulfur-carrier protein]-C-terminal Gly-Gly + 2-[(2R,5Z)-2-carboxy-4-methylthiazol-5(2H)-ylidene]ethyl phosphate + 2 H2O + H(+) [RHEA:26297]
  Location: Cytoplasm
  Function: Catalyzes the rearrangement of 1-deoxy-D-xylulose 5-phosphate (DXP) to produce the thiazole phosphate moiety of thiamine. Sulfur is provided by the thiocarboxylate moiety of the carrier protein ThiS. In vitro, sulfur can be provided by H(2)S.
  Evidence for the pathway: by sequence model

Sub-pathway: 4-methyl-5-(2-phosphoethyl)-thiazole from 5-(2-hydroxyethyl)-4-methylthiazole
Step 1 of 1: Hydroxyethylthiazole kinase, gene thiM (AB57_2427), UniProt B7IAM8, EC 2.7.1.50
  5-(2-hydroxyethyl)-4-methylthiazole + ATP = 4-methyl-5-(2-phosphooxyethyl)-thiazole + ADP + H(+) [RHEA:24212]
  Cofactors: Mg(2+)
  Evidence for the pathway: by sequence model
